Organism: Homo sapiens
Source: CORUM
Purification: x-ray crystallography
Reference: PMID 18096806

Subunits (3):
- RHOA (ras homolog family member A): Transforming protein RhoA
- GNAQ (G protein subunit alpha q): Guanine nucleotide-binding protein G(q) subunit alpha
- ARHGEF25 (Rho guanine nucleotide exchange factor 25): Rho guanine nucleotide exchange factor 25

Complex: GNAQ-GEFT-RHOA complex
It is assumed that the complex is involved in signal transduction.
Functions: GTP binding
